MNXR169437: reaction in the MetaNetX namespace

Reaction: tetradecanoyl-CoA + taurine = N-tetradecanoyl-taurine + H(+) + CoA
Mass and charge balanced.
Compounds:
- tetradecanoyl-CoA (MNXM1104283; chebi:57385), C35H58N7O17P3S, charge -4, SMILES CCCCCCCCCCCCCC(=O)SCCNC(=O)CCNC(=O)[C@H](O)C(C)(C)COP(=O)([O-])OP(=O)([O-])OC[C@H]1O[C@@H](N2C=NC3=C2N=CN=C3N)[C@H](O)[C@@H]1OP(=O)([O-])[O-]
- taurine (MNXM282; chebi:507393), C2H7NO3S, charge 0, SMILES [NH3+]CCS(=O)(=O)[O-]
- N-tetradecanoyl-taurine (MNXM163517; chebi:132043), C16H32NO4S, charge -1, SMILES CCCCCCCCCCCCCC(=O)NCCS(=O)(=O)[O-]
- H(+) (MNXM1; mnx:PROTON), H, charge 1, SMILES [H+]
- CoA (MNXM727276; chebi:57287), C21H32N7O16P3S, charge -4, SMILES CC(C)(COP(=O)([O-])OP(=O)([O-])OC[C@H]1O[C@@H](N2C=NC3=C2N=CN=C3N)[C@H](O)[C@@H]1OP(=O)([O-])[O-])[C@@H](O)C(=O)NCCC(=O)NCCS

The same reaction in each source database:
- Rhea 50104: tetradecanoyl-CoA + taurine = N-tetradecanoyl-taurine + CoA + H(+)
